KRT83: pathway-derived functional interactions
Reactome functional interaction network. Organism: Homo sapiens.

KRT83 is functionally linked, without direction, to [same complex, shared input] KRT10, KRT12, KRT13, KRT14, KRT15, KRT16, KRT17, KRT18, KRT19, KRT20, KRT23, KRT24, KRT25, KRT26, KRT27, KRT28, KRT31, KRT32, KRT33A, KRT33B, KRT34, KRT35, KRT36, KRT37, KRT38, KRT39, KRT40, KRT9.